Pathway figure: Metabolic pathway of action of oregano essential oil
Paper: Priming grapevines with oregano essential oil vapour results in a metabolomic shift eliciting resistance against downy mildew. Ana Cecilia Aliaga Fandino, et al. BMC Plant Biol. 2024;24(NA). PMC11654428, F5

Caption: Metabolic pathway of action of oregano essential oil. The diagram shows the metabolic pathways that were affected by the oregano essential oil treatment. Metabolites are shown in boxes, red boxes represent putative metabolites that were accumulated in the metabolome, blue boxes represent putative metabolites were depleted in the metabolome. In deep red, purple and dark blue, the metabolic related transcripts appeared differentially expressed after oregano oil treatment. Gray boxes show the possible final responses activated by the described pathways
